AP1M1 (adaptor-related protein complex 1, mu 1 subunit)
Signalling relations curated in SPIKE. Organism: Homo sapiens.

Interacts with: VAMP4 (IP) [PMID 16189514]; DVL2 (IP) [PMID 16189514, 16713569]; LAMP1 (IP) [PMID 16189514]; AP1M2 (IP) [PMID 16189514]; HNRNPC (IP) [PMID 16189514]; FXR2 (IP) [PMID 16189514, 16713569]; TIFA (Y2H) [PMID 16189514]; RUNDC3A (Y2H) [PMID 16189514]; GAK (IP) [PMID 16189514]; TGOLN2 (IP) [PMID 16189514]; ZBTB8A (IP) [PMID 16189514]; MTF1 (IP) [PMID 16189514]; AP2B1 (IP) [PMID 9341158, 9420248, 16189514]; LDOC1 (IP) [PMID 16189514]